ATX1 (SGD:S000005203)
Organism: Saccharomyces cerevisiae S288C
Type: Gene Ontology causal activity model

Annotated activities:
- ATX1 has copper chaperone activity [direct assay: PMID 9346482]
- ATX1 acts in copper ion transport [mutant phenotype: PMID 9083054]
- ATX1 acts in cellular response to oxidative stress [mutant phenotype: PMID 7731983]
- ATX1 acts in intracellular iron ion homeostasis [mutant phenotype: PMID 9083054]
Other statements:
- ATX1 (located in cytosol) [direct assay: PMID 9083054]